Candidate Homo sapiens genes, from OCR of the figure and alias matching: RBPJ, ERF, TFAP2A, TNFSF14

Caption: Model for AtWDR26s role in plant growth and defense response. AtWDR26 is one component in the signaling pathway controlling light-regulated growth and development. AtWDR26 could modulate auxin signaling through chloroplast function modification. Auxin signal can act downstream to regulate the adaptation response to light stress, as it modulates cellular pathways in cell wall flexibility and Zn homeostasis. Auxin also controls the ET/JA-mediated transcription regulation, which in turn governed by AP2/ERF transcription factors.
Paper: The role of arabidopsis WDR protein in plant growth and defense strategies. Huey-wen Chuang, et al. Plant Signal Behav. 2016;11(8):e1217376. PMC5022410, F2
Pathway figure: Model for AtWDR26s role in plant growth and defense response
